Receptor: Epor
Organism: Mus musculus
Protein name: Erythropoietin receptor

Ligands in cell-cell communication lists:
- Epo (Erythropoietin): listed by Baccin 2020, CellChatDB v2, CellTalkDB, ConnectomeDB2025, LIANA mouse consensus, NicheNet v1, OmniPath ligrecextra, Skelly 2018; EPO signalling; secreted signaling; KEGG: mmu04060; stimulation; secreted ligand; curators' verdict: not expressed; PMID 9442088, 10318834, 11124255, 9808045, 16982323, 15358619, 9030560, 17145710, 9974393, 17327410, 2163696, 29997244, 18586265, 8662939, 21889455, 9774108, 23331499
- Kitl: listed by Baccin 2020, Cain 2020, CellTalkDB, LIANA mouse consensus, NicheNet v1, Skelly 2018, Yuzwa 2016; predicted; Cytokine; both ligand; curators' verdict: incorrect; PMID 11042182, 11124255
- Epx (Eosinophil peroxidase): listed by Cain 2020, Yuzwa 2016
- Klk1 (Kallikrein-1): listed by Baccin 2020, OmniPath ligrecextra; secreted ligand; curators' verdict: incorrect; PMID 10374881
- Klk1b22 (Kallikrein 1-related peptidase b22): listed by NicheNet v1, OmniPath ligrecextra; predicted; PMID 10374881
- Klk1b8 (Kallikrein 1-related peptidase b8): listed by LIANA mouse consensus, OmniPath ligrecextra; PMID 10374881
- Kitlg (Kit ligand): listed by OmniPath ligrecextra; PMID 11124255
- Klk1b1 (Kallikrein 1-related peptidase b1): listed by OmniPath ligrecextra; PMID 10374881
- Klk1b11 (Kallikrein 1-related peptidase b11): listed by OmniPath ligrecextra; PMID 10374881
- Klk1b16 (Kallikrein 1-related peptidase b16): listed by OmniPath ligrecextra; PMID 10374881
- Klk1b21 (Kallikrein 1-related peptidase b21): listed by OmniPath ligrecextra; PMID 10374881
- Klk1b24 (Kallikrein 1-related peptidase b24): listed by OmniPath ligrecextra; PMID 10374881
- Klk1b26 (Kallikrein 1-related peptidase b26): listed by OmniPath ligrecextra; PMID 10374881
- Klk1b27 (Kallikrein 1-related peptidase b27): listed by OmniPath ligrecextra; PMID 10374881
- Klk1b3 (Kallikrein 1-related peptidase b3): listed by OmniPath ligrecextra; PMID 10374881
- Klk1b4 (Kallikrein 1-related peptidase-like b4): listed by OmniPath ligrecextra; PMID 10374881
- Klk1b5 (Kallikrein 1-related peptidase b5): listed by OmniPath ligrecextra; PMID 10374881
- Klk1b9 (Kallikrein 1-related peptidase b9): listed by OmniPath ligrecextra; PMID 10374881
- Klkb1 (Plasma kallikrein): listed by Cain 2020
- Ptprc (Receptor-type tyrosine-protein phosphatase C): listed by NicheNet v1; predicted
- Socs2 (Suppressor of cytokine signaling 2): listed by LIANA mouse consensus